glycine N-benzoyltransferase
EC 2.3.1.71
Class: Transferases > Acyltransferases > Transferring groups other than aminoacyl groups
Systematic name: benzoyl-CoA:glycine N-benzoyltransferase
Also called: benzoyl CoA-amino acid N-acyltransferase; benzoyl-CoA:glycine N-acyltransferase

## Reaction
* benzoyl-CoA + glycine = CoA + hippurate

## Reactions in KEGG
* Benzoyl-CoA + Glycine <=> CoA + Hippurate (R02452)

## Substrates
* benzoyl-CoA; glycine

## Products
* CoA; hippurate

## Comment
* Not identical with EC 2.3.1.13, glycine N-acyltransferase or EC 2.3.1.68, glutamine N-acyltransferase

## Orthologs
* glycine N-acyltransferase / glycine N-benzoyltransferase (GLYAT, K00628): human GLYAT

## History
* EC 2.3.1.71 created 1984

## References
* Nandi DL et al. Benzoyl-coenzyme A:glycine N-acyltransferase and phenylacetyl-coenzyme A:glycine N-acyltransferase from bovine liver mitochondria. Purification and characterization. J Biol Chem 254:7230-7 (1979) PMID:457678
